klf2a (ZFIN:ZDB-GENE-011109-1)
Organism: Danio rerio
Type: Gene Ontology causal activity model

Annotated activities:
- klf2a acts causally upstream of or within atrioventricular valve morphogenesis [mutant phenotype: PMID 27221222]
- klf2a acts causally upstream of or within regulation of ectodermal cell fate specification [genetic interaction: PMID 24211655]
- klf2a acts causally upstream of or within atrioventricular valve development [mutant phenotype: PMID 19924233]
- klf2a acts causally upstream of or within endocardial cushion cell development [mutant phenotype: PMID 19924233]
- klf2a acts causally upstream of or within nitric oxide biosynthetic process [mutant phenotype: PMID 21849483]
- klf2a acts causally upstream of or within angiogenesis [genetic interaction: PMID 23507969]
- klf2a acts causally upstream of or within negative regulation of mesodermal cell fate specification [genetic interaction: PMID 24211655]
- klf2a acts causally upstream of or within ventricular compact myocardium morphogenesis [genetic interaction: PMID 30592462]
- klf2a has transcription cis-regulatory region binding [direct assay: PMID 21849483]